KIAA1462: innate immunity interactions
Curated in InnateDB. Organism: Homo sapiens.

RNF2 interacts with KIAA1462 (physical association). anti bait coimmunoprecipitation, epithelial cell, prostate gland, PMID 24457600; affinity chromatography technology, PMID 24457600